TRAIL death receptor pathway and its regulation by bioactive peptides
Advances in the Regulatory Effects of Bioactive Peptides on Metabolic Signaling Pathways in Tumor Cells. Hongwei Cui, et al. J Cancer. 2019;10(11):2425-2433. PMC6584345, F4

The TRAIL death receptor pathway and its regulation by bioactive peptides. TRAIL acts on two kinds of receptors in human body: TRAIL R1 and R2, which are also known as DR4 and DR5. Other receptors, TRAIL R3 and R4, which are known as DcR1 and DcR2, are decoy receptors for OPG. PLVAP peptides may cause DR conformational changes and signaling pathway activation, which triggers the TRAIL apoptosis signal and leads to apoptosis. Furthermore, 2-TeCD could moderately upregulate the expression of DR protein in the TRAIL pathway and, thus, inhibit metabolism in cancer cells.

Candidate Homo sapiens genes, from OCR of the figure and alias matching: FADD, PLVAP, MEI1, MCL1
